MNXR145034: Glutaryl-CoA:dihydrolipoamide S-succinyltransferase

Reaction: glutaryl-CoA (MNXM1104451) + (R)-dihydrolipoamide (MNXM1277) = CoA (MNXM727276) + S-Glutaryldihydrolipoamide (MNXM740469)
Not balanced or not checked.
Compounds:
- glutaryl-CoA (MNXM1104451; chebi:57378), C26H37N7O19P3S, charge -5, SMILES CC(C)(COP(=O)([O-])OP(=O)([O-])OC[C@H]1O[C@@H](N2C=NC3=C2N=CN=C3N)[C@H](O)[C@@H]1OP(=O)([O-])[O-])[C@@H](O)C(=O)NCCC(=O)NCCSC(=O)CCCC(=O)[O-]
- (R)-dihydrolipoamide (MNXM1277; chebi:43711), C8H17NOS2, charge 0, SMILES NC(=O)CCCC[C@@H](S)CCS
- CoA (MNXM727276; chebi:57287), C21H32N7O16P3S, charge -4, SMILES CC(C)(COP(=O)([O-])OP(=O)([O-])OC[C@H]1O[C@@H](N2C=NC3=C2N=CN=C3N)[C@H](O)[C@@H]1OP(=O)([O-])[O-])[C@@H](O)C(=O)NCCC(=O)NCCS
- S-Glutaryldihydrolipoamide (MNXM740469; seedM:cpd03672)
EC numbers: 2.3.1.61 (dihydrolipoyllysine-residue succinyltransferase)

The same reaction in each source database:
- ModelSEED rxn01873 (Glutaryl-CoA:dihydrolipoamide S-succinyltransferase; GLCOASYNT): Glutaryl-CoA + Dihydrolipoamide = CoA + S-Glutaryldihydrolipoamide
